Schematic diagram depicting the signalling pathways linking insulin-RBM20-titin splicing
Insulin regulates titin pre-mRNA splicing through the PI3K-Akt-mTOR kinase axis in a RBM20-dependent manner. Chaoqun Zhu, et al. Biochim Biophys Acta. ;1863(9):2363-2371. PMC5547897, F7

Schematic diagram depicting the signalling pathways linking insulin-RBM20-titin splicing. Insulin activates the PI3K, and recruits Akt to membrane for phosphorylation and activation by PDK1 and mTORC2; activated Akt then activates mTORC1, and in turn phosphorylates S6K1 and 4E-BP1 that promote RBM20 expression and thus enhance titin exon skipping; PI3K inhibitor LY294002 and mTOR inhibitors rapamycin and KU0063794 reduce RBM20 expression by inhibiting the PI3K-Akt-mTOR kinase axis, and thus represses titin exon skipping; In addition, Akt can directly act on SR proteins or indirectly act on SR proteins via kinase SRPK or CLK/Sty. Since RBM20 is a SR protein, we assume that posttranslational modifications of RBM20 could be another pathway to regulate titin splicing via Akt kinase or the Akt-SRPK/CLK/Sty-SR axis. The dotted lines represent a potential mechanism for titin splicing via RBM20, but need be explored in future studies.
